Carbonyl Cyanide p-Trifluoromethoxyphenylhydrazone
Rodentia, Comparative Toxicogenomics Database, MeSH D002259

Effects on cell and tissue processes:
- Carbonyl Cyanide p-Trifluoromethoxyphenylhydrazone affects mitochondrial depolarization, in Neuroglia, Cell Line, Tumor, Mitochondrial Membranes (PMID 32872617)
